Reaction: (+)-artemisinic alcohol + NADP(+) + H2O = H(+) + (+)-amorpha-4,11-diene + O2 + NADPH
Mass and charge balanced.

The same reaction in each source database:
- ModelSEED: NADPH + O2 + H+ + Amorpha-4,11-diene = H2O + NADP + artemisinic alcohol

Names: amorpha-4,11-diene 12 monooxygenase; RXN-8050.c; amorpha-4,11-diene,NADPH:oxygen oxidoreductase (12-hydroxylating)
EC numbers: 1.14.13.-; 1.14.13.158 (Transferred entry: 1.14.14.114)
Source identifiers: ModelSEED rxn24580
MetaNetX MNXR177059
